TRAF2 signal pathway networks
Role of WWOX and NF-κB in lung cancer progression. Szu-Jung Chen, et al. Transl Respir Med. 2013;1:15. PMC4715152, Figure 1

TRAF2 signal pathway networks. TRAF2 promotes canonical NF-κB pathway, and suppresses noncanonical NF-κB pathway [, , , ]. TNF-R1 activates the canonical NF-κB pathway via recruiting TRADD, which in turn binds adaptor proteins TRAF2, TRAF5 and RIP1 []. These adaptor protein complexes activate the IKK (IκB kinase) proteins for NF-κB (p65/p50 heterodimer) activation, following phosphorylation and degradation of the inhibitory protein IκBα [, ]. On contrary, LTβR (Lymphotoxin β receptor) promotes noncanonical NF-κB signaling pathway bypassing activation of the pro-apoptotic caspase cascades, but directly recruiting TRAF2 and TRAF3. IKKα homodimers are then activated through the upstream NIK (NFκB inducing kinase). IKKα induces NF-κB p100 precursor phosphorylation, followed by partially processing to a p52 form for leading to noncanonical NF-κB (p52/ RelB heterodimer) activation [, ].

Possible Homo sapiens genes, matched automatically to the figure's text: TNF, LTBR, CD40, TRADD, TRAF3, TRAF2
